Category: Radial glia cells
Organism: Homo sapiens
Source: PanglaoDB, cell type

Members (14):
1. AXIN2, CDH4, EMX2, GFAP, GLI3, HES5, NOTCH3, OLIG2, PAX6, PDGFD, RIIAD1, SLC1A3, SPRY1, VCAM1